D-alanine biosynthesis in Rickettsia felis (strain ATCC VR-1525 / URRWXCal2) (Rickettsia azadi)

Class: Amino-acid biosynthesis

Sub-pathway: D-alanine from L-alanine
Step 1 of 1: Alanine racemase, gene alr (RF_0079), UniProt Q4UNC8, EC 5.1.1.1
  L-alanine = D-alanine [RHEA:20249]
  Cofactors: pyridoxal 5'-phosphate
  Evidence for the pathway: by sequence model
